Eukaryotic translation initiation factor 5A-1 (gene EIF5A, UniProt P63241, HMDBP02415, locus 17p13-p12); also called Eukaryotic initiation factor 5A isoform 1, Rev-binding factor, eIF-4D, eIF-5A, eIF-5A-1, eIF-5A1

Organism: Homo sapiens
Type: enzyme
Location: Nucleus; Nucleus; Cytoplasm; Peripheral membrane protein; Endoplasmic reticulum membrane; Cytoplasmic side; nuclear pore complex
General function: Involved in RNA binding
Specific function: mRNA-binding protein involved in translation elongation. Has an important function at the level of mRNA turnover, probably acting downstream of decapping. Involved in actin dynamics and cell cycle progression, mRNA decay and probably in a pathway involved in stress response and maintenance of cell wall integrity. With syntenin SDCBP, functions as a regulator of TP53/p53 and TP53/p53-dependent apoptosis. Regulates also TNF- alpha-mediated apoptosis. Mediates effects of polyamines on neuronal process extension and survival. May play an important role in brain development and function, and in skeletal muscle stem cell differentiation. Also described as a cellular cofactor of human T-cell leukemia virus type I (HTLV-1) Rex protein and of human immunodeficiency virus type 1 (HIV-1) Rev protein, essential for mRNA export of retroviral transcripts
Domains: eIF-5a (PF01287), KOW (PF00467)

Associated metabolites:
Hypusine

Gene Ontology:
Function: rna binding; translation factor activity, nucleic acid binding; translation elongation factor activity; ribonucleoprotein binding; ribosome binding; binding; nucleic acid binding
Process: translational frameshifting; positive regulation of translational elongation; regulation of translational elongation; positive regulation of translational termination; regulation of translational termination; metabolic process; macromolecule metabolic process; biological regulation; regulation of translation; posttranscriptional regulation of gene expression; macromolecule modification; protein modification process; peptidyl-lysine modification; peptidyl-lysine modification to hypusine; peptidyl-amino acid modification; regulation of gene expression; regulation of macromolecule metabolic process; regulation of metabolic process; regulation of biological process

References:
PMID 14702039, PMID 15489334, PMID 16916647, PMID 19413330, PMID 1286667, PMID 2492279, PMID 8253832, PMID 7545941, PMID 7622067, PMID 10229683, PMID 3095320, PMID 8660923, PMID 10944119, PMID 15303967, PMID 15262146, PMID 15371445, PMID 15452064, PMID 16519677, PMID 16987817, PMID 17187778, PMID 17213197, PMID 17360499, PMID 18067580, PMID 19379712, PMID 11742107